(5Z,8Z,11Z,14Z)-eicosatetraenoate + reduced [NADPH--hemoprotein reductase] + O2 = (8R,9S)-epoxy-(5Z,11Z,14Z)-eicosatrienoate + oxidized [NADPH--hemoprotein reductase] + H2O + H(+)
Rhea reaction RHEA:49884

Left side:
- (5Z,8Z,11Z,14Z)-eicosatetraenoate [arachidonate]: CHEBI:32395; formula C20H31O2, charge -1; SMILES CCCCC/C=C\C/C=C\C/C=C\C/C=C\CCCC(=O)[O-]
- reduced [NADPH--hemoprotein reductase]: GENERIC:11964; reactive part FMNH2 (CHEBI:57618)
- O2 [dioxygen]: CHEBI:15379; formula O2, charge 0; SMILES O=O
Right side:
- (8R,9S)-epoxy-(5Z,11Z,14Z)-eicosatrienoate [(8R,9S)-EET(1−)]: CHEBI:131975; formula C20H31O3, charge -1; SMILES CCCCC/C=C\C/C=C\C[C@@H]1O[C@@H]1C/C=C\CCCC(=O)[O-]
- oxidized [NADPH--hemoprotein reductase]: GENERIC:11965; reactive part FMN (CHEBI:58210)
- H2O [water]: CHEBI:15377; formula H2O, charge 0; SMILES O
- H(+) [hydron]: CHEBI:15378; formula H, charge 1; SMILES [H+]
Reaction SMILES (left to right): CCCCC/C=C\C/C=C\C/C=C\C/C=C\CCCC(=O)[O-].CC1=C(C)C=C2C(=C1)NC1=C(NC(=O)NC1=O)N2C[C@H](O)[C@H](O)[C@H](O)COP(=O)([O-])[O-].O=O>>CCCCC/C=C\C/C=C\C[C@@H]1O[C@@H]1C/C=C\CCCC(=O)[O-].CC1=C(C)C=C2C(=C1)/N=C1/C(=O)[N-]C(=O)N=C1N2C[C@H](O)[C@H](O)[C@H](O)COP(=O)([O-])[O-].[H]O[H].[H+]
Status: approved, chemically balanced.
Gene Ontology function: GO:0106302 arachidonate 8,9-epoxygenase activity
Specific form of: (5Z,8Z,11Z,14Z)-eicosatetraenoate + reduced [NADPH--hemoprotein reductase] + O2 = 8,9-epoxy-(5Z,11Z,14Z)-eicosatrienoate + oxidized [NADPH--hemoprotein reductase] + H2O + H(+) (RHEA:64984)

Enzymes curated in Swiss-Prot (24 proteins, 14 organisms):
- Homo sapiens (Human): CYP1A1, Cytochrome P450 1A1 (P04798; physiological direction left-to-right; experimental; PMID:20972997); CYP2D6, Cytochrome P450 2D6 (P10635; physiological direction left-to-right; experimental; PMID:20972997); CYP2C9, Cytochrome P450 2C9 (P11712; physiological direction left-to-right; experimental; PMID:7574697); CYP2C19, Cytochrome P450 2C19 (P33261; physiological direction left-to-right; experimental; PMID:20972997); CYP2J2, Cytochrome P450 2J2 (P51589; physiological direction left-to-right; experimental; PMID:8631948); CYP1B1, Cytochrome P450 1B1 (Q16678; physiological direction left-to-right; experimental; PMID:20972997)
- Mus musculus (Mouse): Cyp2c23, Cytochrome P450 2C44 (E9Q5K4; physiological direction left-to-right; experimental; PMID:15084647); Cyp1a1, Cytochrome P450 1A1 (P00184; physiological direction left-to-right; by similarity); Cyp1b1, Cytochrome P450 1B1 (Q64429; physiological direction left-to-right; by similarity)
- Rattus norvegicus (Rat): Cyp1a1, Cytochrome P450 1A1 (P00185; physiological direction left-to-right; experimental; PMID:20972997); Cyp2c11, Cytochrome P450 2C11 (P08683; physiological direction left-to-right; experimental; PMID:10491410); Cyp2c23, Cytochrome P450 2C23 (P24470; physiological direction left-to-right; experimental; PMID:10491410); Cyp1b1, Cytochrome P450 1B1 (Q64678; physiological direction left-to-right; experimental; PMID:20972997)
- Balaenoptera acutorostrata (Common minke whale) (Balaena rostrata): CYP1A1, Cytochrome P450 1A1 (Q3LFU0; physiological direction left-to-right; by similarity)
- Canis lupus familiaris (Dog) (Canis familiaris): CYP1A1, Cytochrome P450 1A1 (P56590; physiological direction left-to-right; by similarity)
- Cavia porcellus (Guinea pig): CYP1A1, Cytochrome P450 1A1 (Q06367; physiological direction left-to-right; by similarity)
- Felis catus (Cat) (Felis silvestris catus): CYP1A1, Cytochrome P450 1A1 (Q5KQT7; physiological direction left-to-right; by similarity)
- Macaca fascicularis (Crab-eating macaque) (Cynomolgus monkey): CYP1A1, Cytochrome P450 1A1 (P33616; physiological direction left-to-right; by similarity)
- Macaca mulatta (Rhesus macaque): CYP1A1, Cytochrome P450 1A1 (Q6GUR1; physiological direction left-to-right; by similarity)
- Mesocricetus auratus (Golden hamster): CYP1A1, Cytochrome P450 1A1 (Q00557; physiological direction left-to-right; by similarity)
- Oryctolagus cuniculus (Rabbit): CYP1A1, Cytochrome P450 1A1 (P05176; physiological direction left-to-right; by similarity)
- Ovis aries (Sheep): CYP1A1, Cytochrome P450 1A1 (P56591; physiological direction left-to-right; by similarity)
- Pan paniscus (Pygmy chimpanzee) (Bonobo): CYP2D6, Cytochrome P450 2D6 (Q2XNC9; physiological direction left-to-right; by similarity)
- Pan troglodytes (Chimpanzee): CYP2D6, Cytochrome P450 2D6 (Q2XNC8; physiological direction left-to-right; by similarity)

Literature: PMID:20972997, PMID:8631948, PMID:15084647, PMID:10491410, PMID:7574697
